3-methylglutaconic aciduria

Organism: Homo sapiens
Source: Reactome R-HSA-9914274

Mutations in AUH are associated with 3-methylglutaconic aciduria, a rare autosomal recessive disorder. AUH catalyzes the fifth step in the catabolism of leucine, the conversion of 3-methylglutaconyl-CoA to 3-hydroxy-methylglutaryl-CoA (Iljst et al, 2002; Ly et al, 2003; Mack et al, 2006). Mutations that affect AUH stability or function result in accumulation of metabolic intermediates such as 3-methylglutaconic acid, 3-methylglutaric acid and 3-hydroxyisovaleric acid that are excreted in urine (Duran et al, 1982; Ly et al, 2002; Mack et al, 2006; Nardecchia et al, 2022). The clinical presentation of 3-methylglutaconic aciduria is variable ranging from no-to-mild symptoms to severe encephalopathy, metabolic acidosis and coma (Nardecchia et al, 2022).
PMID: 35457240, 16640564, 12655555, 6181239, 12434311

Part of: Diseases of branched-chain amino acid catabolism

Steps:

Step 1: AUH mutants don't synthesize 3-hydroxy-methylglutaryl-CoA
Failed reaction: it does not take place, and no products form. Normal inputs: bMG-CoA + H2O
Compartment: mitochondrial matrix
Defective catalyst: mutant AUH hexamer, lacking its normal methylglutaconyl-CoA hydratase activity (EC 4.2.1.18)
The following mutations have been identified in patients with 3-methylglutaconic aciduria, have been shown to have compromised AUH activity in vitro and are classified as either "likely pathological" or "pathological" in ClinVar despite variable clinical presentations:
R197*: causes termination of the protein before E290 that forms part of the catalytic active site; severely compromised enzymatic activity (Iljst et al, 2002; Ly et al, 2003; Duran et al, 1982; Narisawa et al, 1986; Wortmann et al, 2010; Nardecchia et al, 2022).
A240V: compromised enzymatic activity (Ly et al, 2003; Mack et al, 2006; Nardecchia et al, 2022).
G217D: undetectable enzymatic activity in homogenates from patient fibroblasts; predicted to abolish multimerization (Engelke et al, 2006; Wortmann et al, 2010; Nardecchia et al, 2022).
R331*: undetectable enzymatic activity; truncation removes the C-terminal 8 amino acids; based on crystal structure predicted to disrupt active site and subunit interaction (Wortmann et al, 2010; Nardecchia et al, 2022).
Where:
  bMG-CoA = trans-3-methylglutaconyl-CoA(5-)
  mutant AUH hexamer = complex of 6 AUH mutants
  AUH mutants = any of R197* AUH, G217D AUH, A240V AUH, R331* AUH
PMID: 35457240, 16640564, 16541463, 3082934, 12655555, 6181239, 20855850, 12434311

Participating genes (1): AUH